Candidate Homo sapiens genes, from OCR of the figure and alias matching: PRAME, PSMA3, PSMD13, PSMB3, PSMB6, FH, RB1, E2F3, E2F4, TFDP1, TFDP2
Candidate Mus musculus genes, from OCR of the figure and alias matching: Psma3, Psmd13, Psmb3, Psmb6, fh, Rb1, E2f3, E2f4, Tfdp1, pid, Tfdp2

Caption: Intracellular FH interacts with factors associated with the proteasomal pathway and the RB1/E2F pathway. The hTERT-RPE1 lysates were incubated with either unspecific immunoglobulin G (control) or anti-FH antibody, and immunoprecipitation was perfromed using protein-G labeled agarose beads. Proteins were purified and digested with trypsin before mass-sprectrometric analysis. (a) Experimental workflow. (b) Gene-ontology analysis using Enrichr [] identified the proteasomal pathway and cell cycle as the most represented pathways. (c) Protein-protein interaction network analysis via Metascape [] defined two clusters of FH interacting factors. Cluster 1 included members of the 20S/26S proteasome (PSMD13, PSME3, PSMB6, PSMB3, PSMA3), cluster 2 included factors involved in RB1/E2F signaling and cell-cylce control (E2F3, E2F4, TFDP2, TFDP1, RB1).
Paper: mTOR Inhibition via Rapamycin Treatment Partially Reverts the Deficit in Energy Metabolism Caused by FH Loss in RPE Cells. David A. Merle, et al. Antioxidants (Basel). 2021 Dec;10(12):1944. PMC8750186, F4
Pathway figure: mTOR Inhibition via Rapamycin Treatment Partially Reverts the Deficit in Energy Metabolism Caused by FH Loss in RPE Cells
